galactoside alpha-1,3-fucosyltransferase 6
KEGG ortholog K07634
Symbol: FUT6
EC: 2.4.1.65

[Reactions catalysed]
GDP-L-fucose + Paragloboside <=> GDP + III3Fuc-nLc4Cer (R06025)
GDP-L-fucose + nLc6Cer <=> GDP + V3Fuc-nLc6Cer (R06038)
GDP-L-fucose + nLc8Cer <=> GDP + G00084 (R06039)
GDP-L-fucose + Sialyl-3-paragloboside <=> GDP + IV3NeuAc,III3Fuc-nLc4Cer (R06075)
GDP-L-fucose + VI2Fuc-nLc6 <=> GDP + G00081 (R06076)
GDP-L-fucose + IV2Fuc-nLc4Cer <=> GDP + III3,IV2Fuc-nLc4Cer (R06095)
GDP-L-fucose + V3Fuc-nLc6Cer <=> GDP + V3Fuc,III3Fuc-nLc6Cer (R06221)
GDP-L-fucose + G00084 <=> GDP + G00085 (R06222)
GDP-L-fucose + G00085 <=> GDP + G00086 (R06224)
GDP-L-fucose + G00081 <=> GDP + Trifucosyl Lewis y (R06227)
GDP-L-fucose + nLc6Cer <=> GDP + III3Fuc-nLc6Cer (R06230)

[Pathways]
Glycosphingolipid biosynthesis - lacto and neolacto series (map00601)
Metabolic pathways (map01100)

[Functional classification]
KEGG Orthology (KO) > Brite Hierarchies > Protein families: metabolism > Glycosyltransferases
Enzymes > 2. Transferases > 2.4  Glycosyltransferases > 2.4.1  Hexosyltransferases > 2.4.1.65  3-galactosyl-N-acetylglucosaminide 4-alpha-L-fucosyltransferase
Glycosyltransferases > Glycan extension > Lewis blood group
Glycosyltransferase reactions [br08203.html] > Fucosyltransferase reactions

[Genes in model organisms]
Homo sapiens (human): FUT6

[Cross-references]
GO: 0046920
CAZy: GT10

[References]
Koszdin KL and Bowen BR. The cloning and expression of a human alpha-1,3 fucosyltransferase capable of forming the E-selectin ligand. Biochem Biophys Res Commun 187:152-7 (1992) PMID:1520296
